Stx3 (MGI:MGI:103077)
Organism: Mus musculus
Type: Gene Ontology causal activity model

Annotated activities:
- Stx3 acts causally upstream of or within vesicle fusion [PMID 18683220]
- Stx3 acts causally upstream of or within long-term synaptic potentiation [PMID 23395379]
- Stx3 acts causally upstream of or within exocytosis [PMID 18505797]
- Stx3 has protein binding; input Stxbp2 [PMID 18505797]
- Stx3 has protein binding; input Snap25; occurs in retina [PMID 18683220]
- Stx3 has protein binding; input Vamp2 [PMID 18505797]
- Stx3 has protein binding [PMID 8774707]
- Stx3 has protein binding; input Stxbp2; occurs in pancreatic acinar cell; occurs in pancreatic acinus; occurs in zymogen granule membrane [PMID 18535671]
- Stx3 has protein binding; input Stxbp1 [PMID 7598732]
- Stx3 has protein binding; input Vamp3 [PMID 18505797]
- PR:000045526 has protein binding; input Snap25 [PMID 24680688]
- Stx3 has protein binding; input Stxbp1; occurs in retina [PMID 18683220]
- Stx3 has protein binding; input Snap23 [PMID 18505797]
Other statements:
- PR:000045526 (located in ribbon synapse (part of retina inner plexiform layer)) [PMID 24680688]
- PR:000045526 (located in ribbon synapse (part of retina outer plexiform layer)) [PMID 24680688]
- Stx3 (located in apical plasma membrane) [PMID 18505797]
- Stx3 (located in dendrite) [PMID 23395379]
- Stx3 (located in melanosome (part of melanocyte)) [PMID 23549422]
- Stx3 (located in membrane) [PMID 23395379]
- Stx3 (located in photoreceptor cell terminal bouton (part of retina outer plexiform layer)) [PMID 24680688]
- Stx3 (located in presynaptic membrane (part of retina outer plexiform layer)) [PMID 24680688]
- Stx3 (located in presynaptic membrane (part of retinal bipolar neuron)) [PMID 24680688]
- Stx3 (located in presynaptic membrane (part of ribbon synapse)) [PMID 24680688]
- Stx3 (located in ribbon synapse (part of retina inner nuclear layer; overlaps retinal bipolar neuron)) [PMID 18683220]
- Stx3 (located in ribbon synapse (part of retina inner plexiform layer)) [PMID 24680688]
- Stx3 (located in ribbon synapse (part of retina outer nuclear layer; overlaps retinal cone cell; overlaps retinal rod cell)) [PMID 18683220]
- Stx3 (located in secretory granule) [PMID 18321981]
- Stx3 (located in synaptic vesicle (part of ribbon synapse)) [PMID 24680688]
- Stx3 (located in zymogen granule membrane (part of pancreatic acinus; part of pancreatic acinar cell)) [PMID 18535671]
- Stx3 (part of SNARE complex (located in zymogen granule membrane (part of pancreatic acinar cell; part of pancreatic acinus))) [PMID 18535671]
- Stx3 (part of SNARE complex) [PMID 18683220]